Operon: cynR
Organism: Escherichia coli K-12 MG1655
Source: RegulonDB 14.5
Location: 357791-358690, reverse strand
Promoter sequences: the transcription start is the capital letter

Genes in order:
1. cynR (b0338): DNA-binding transcriptional dual regulator CynR

Transcription units:
- cynR, from promoter cynRp (sigma70), start -19 from cynR, sequence aggcagactactcgccgattgtcataaggtaaaagtctcatttatgatgagttccattggAtttacttataggttgcgaat; repressed by CynR. Unrated evidence, PMID 2094285.
